MNXR204165: reaction in the MetaNetX namespace

Reaction: 1,2-di-(7Z-tetradecenoyl)-sn-glycero-3-phosphate(2-) + acyl carrier protein = cis-tetradec-7-enoyl-[acyl-carrier protein] (n-C14:1) + 1-(7Z-tetradecenoyl)-sn-glycero-3-phosphate(2-)
Not balanced or not checked.
Compounds:
- 1,2-di-(7Z-tetradecenoyl)-sn-glycero-3-phosphate(2-) (MNXM1413264; chebi:234292), C31H55O8P, charge -2, SMILES CCCCCC/C=C\CCCCCC(=O)OC[C@H](COP(=O)([O-])[O-])OC(=O)CCCCC/C=C\CCCCCC
- acyl carrier protein (MNXM1563620; vmhM:ACP), H4S*, charge 0, SMILES [H]S[*]([H])([H])[H]
- cis-tetradec-7-enoyl-[acyl-carrier protein] (n-C14:1) (MNXM1560991; vmhM:tdeACP), C14H25OS*, charge 0, SMILES [*]SC(=O)CCCCCCC/C=C/CCCC
- 1-(7Z-tetradecenoyl)-sn-glycero-3-phosphate(2-) (MNXM91053; chebi:234301), C17H31O7P, charge -2, SMILES CCCCCC/C=C\CCCCCC(=O)OC[C@@H](O)COP(=O)([O-])[O-]

The same reaction in each source database:
- VMH AGPAT141: cis-tetradec-7-enoyl-[acyl-carrier protein] (n-C14:1) + 1-tetradec-7-enoyl-sn-glycerol 3-phosphate => acyl carrier protein + 1,2-ditetradec-7-enoyl-sn-glycerol 3-phosphate
